A compound

Properties
* Sequence: 0 Mtk  1 Mtk  2 Mtk  3 Mtk  4 Mtk  5 Mak  6 Mae  7 Mak  8 Mak 9 Mak  10 Mak  11 Mak  12 Man  13 Mak  14 Mte  15 Mak  16 Mae 17 Mak  18 Mak  19 Mtk  20 Man
* Type: PK
* Organism: Streptomyces lisandri nov. sp.

This compound is Axenomycin.
KEGG compound C15835

Cross-references
* PubChem: 47205158
* ChEBI: 80118
